# DAXX
Organism: Homo sapiens

Complexes listed under this subunit:
RASSF1, DAXX [PDB; PDB:2kzu]
ATRX-DAXX complex: ATRX x2, DAXX x2 [CORUM, Compleat, ComplexPortal, PDB, hu.MAP; PMID 12953102, 28875424, 14755292, 14990586, 26340527; PDB:5y18, PDB:5grq, PDB:5Y18, PDB:5GRQ]